Mechanism of circRNAs activity in tumor metastasis
Circular RNAs: an emerging landscape in tumor metastasis. Baile Shen, et al. Am J Cancer Res. 2019;9(4):630-643. PMC6511637, F3

Mechanism of circRNAs activity in tumor metastasis. A. CircRNAs function as miRNA sponges to promote the EMT signaling pathway via lowering of E-cadherin and increasing N-cadherin and vimentin. B. CircRNAs could recruit demethylase and induce DNA demethylation in the CpG islands to promote tumor cell metastasis. C. The presence of circRNAs in exosomes might promote tumor metastasis by promoting cancer cell’s EMT.

Automatic matches of the figure's words to Homo sapiens gene names (unchecked): TWIST1, SNAI1, CDH1, FZR1, CDH2, ITK, SLC22A3
